a holo-[MxcG non-ribosomal peptide synthase] (cpd48833) in ModelSEED biochemistry

formula C14H26N3O8PR2S, charge 0; SMILES *[NH2+][C@@H](COP(=O)([O-])OCC(C)(C)[C@@H](O)C(=O)NCCC(=O)NCCS)C(*)=O

MetaCyc MxcG

Formed in:
- NADPH + H+ + N1,N6-(di-2,3-dihydroxybenzoyl)-L-lysyl-[MxcG non-ribosomal peptide synthase] <=> NADP + myxochelin aldehyde intermediate + a holo-[MxcG non-ribosomal peptide synthase] (rxn58072)
Consumed in:
- (L-lysyl)adenylate + a holo-[MxcG non-ribosomal peptide synthase] <=> AMP + H+ (rxn58281)
- ATP + L-Lysine + a holo-[MxcG non-ribosomal peptide synthase] <=> PPi + AMP (rxn58307)